Tumor cells mediate immune escape through mitochondrial hijacking and signaling pathway regulation
Mitochondria transfer: intercellular communication and tumor microenvironment dynamics. Manru Zhang, et al. Cell Commun Signal. 2026;24(NA). PMC13151096, F5

Tumor cells mediate immune escape through mitochondrial hijacking and signaling pathway regulation. This schematic focuses on the interaction between tumor cells and T cells, revealing two key mechanisms: ① Tunnel nanotube-mediated signal transduction and mitochondrial function regulation, which enhances the inflammatory response, survival, and metabolism of tumor cells through the TNFα-LTAF/TGFβ axis; ② Transfer of T cell mitochondria from the cell envelope to tumor cells, activating the AKT/MAPK-cMyc pathway, promoting tumor cell proliferation, glycolysis, and PD-L1 upregulation, ultimately achieving immune evasion

Candidate Homo sapiens genes, from OCR of the figure and alias matching: LITAF, TGIF1, CYCS
